Organism: Aspergillus parasiticus (strain ATCC 56775 / NRRL 5862 / SRRC 143 / SU-1)

Member: Fatty acid synthase alpha subunit aflA, gene aflA, UniProt Q8TGA2, EC 2.3.1.86, 1.1.1.100, 2.3.1.41
  acetyl-CoA + n malonyl-CoA + 2n NADPH + 4n H(+) = a long-chain-acyl-CoA + n CoA + n CO2 + 2n NADP(+). PMID:16256699
  a fatty acyl-[ACP] + malonyl-[ACP] + H(+) = a 3-oxoacyl-[ACP] + holo-[ACP] + CO2 [RHEA:22836]
  a (3R)-hydroxyacyl-[ACP] + NADP(+) = a 3-oxoacyl-[ACP] + NADPH + H(+) [RHEA:17397] PMID:16256699
  Function: Fatty acid synthase alpha subunit; part of the gene cluster that mediates the biosynthesis of aflatoxins, a group of polyketide-derived furanocoumarins, and part of the most toxic and carcinogenic compounds among the known mycotoxins (PubMed:15006741, PubMed:15094053, PubMed:16256699). The four major aflatoxins produced by A.parasiticus are aflatoxin B1 (AFB1), aflatoxin B2 (AFB2), aflatoxin G1 (AFG1) and aflatoxin G2 (AFG2) (PubMed:15006741). Within the aflatoxin pathway, the fungal fatty acid synthase aflA/aflB provides the hexanoyl starter unit to the acyl-carrier protein (ACP) domain of the norsolorinic acid synthase to allow the first step of the pathway (PubMed:15006741, PubMed:16256699). The biosynthesis of aflatoxins begins with the norsolorinic acid synthase aflC that combines a hexanoyl starter unit produced by the fatty acid synthase aflA/aflB and 7 malonyl-CoA extender units to synthesize the precursor NOR. The second step is the conversion of NOR to averantin (AVN) and requires the norsolorinic acid ketoreductase aflD, which catalyzes the dehydration of norsolorinic acid to form (1'S)-averantin. The norsolorinic acid reductases aflE and aflF may also play a role in the conversion of NOR to AVN. The cytochrome P450 monooxygenase aflG then catalyzes the hydroxylation of AVN to 5'hydroxyaverantin (HAVN). The next step is performed by the 5'-hydroxyaverantin dehydrogenase aflH that transforms HAVN to 5'-oxoaverantin (OAVN) which is further converted to averufin (AVF) by aflK that plays a dual role in the pathway, as a 5'-oxoaverantin cyclase that mediates conversion of 5'-oxoaverantin, as well as a versicolorin B synthase in a later step in the pathway. The averufin oxidase aflI catalyzes the conversion of AVF to versiconal hemiacetal acetate (VHA). VHA is then the substrate for the versiconal hemiacetal acetate esterase aflJ to yield versiconal (VAL). Versicolorin B synthase aflK then converts VAL to versicolorin B (VERB) by closing the bisfuran ring of aflatoxin which is required for DNA-binding, thus giving to aflatoxin its activity as a mutagen. Then, the activity of the versicolorin B desaturase aflL leads to versicolorin A (VERA). A branch point starts from VERB since it can also be converted to dihydrodemethylsterigmatocystin (DMDHST), probably also by aflL, VERA being a precursor for aflatoxins B1 and G1, and DMDHST for aflatoxins B2 and G2. Next, the versicolorin reductase aflM and the cytochrome P450 monooxygenase aflN are involved in conversion of VERA to demethylsterigmatocystin (DMST). AflX and aflY seem also involved in this step, through probable aflX-mediated epoxide ring-opening step following versicolorin A oxidation and aflY-mediated Baeyer-Villiger oxidation required for the formation of the xanthone ring. The methyltransferase aflO then leads to the modification of DMST to sterigmatocystin (ST), and of DMDHST to dihydrosterigmatocystin (DHST). Both ST and DHST are then substrates of the O-methyltransferase aflP to yield O-methylsterigmatocystin (OMST) and dihydro-O-methylsterigmatocystin (DHOMST), respectively. Finally OMST is converted to aflatoxins B1 and G1, and DHOMST to aflatoxins B2 and G2, via the action of several enzymes including O-methylsterigmatocystin oxidoreductase aflQ, the cytochrome P450 monooxygenase aflU, but also the NADH-dependent flavin oxidoreductase nadA which is specifically required for the synthesis of AFG1 (PubMed:15006741).
  Evidence for the pathway: experimental (PMID:15006741, PMID:15094053, PMID:16256699)
Member: Fatty acid synthase beta subunit aflB, gene aflB, UniProt Q8TGA1, EC 2.3.1.86, 4.2.1.59, 1.3.1.9, 2.3.1.38, 2.3.1.39, 3.1.2.14
  acetyl-CoA + n malonyl-CoA + 2n NADPH + 4n H(+) = a long-chain-acyl-CoA + n CoA + n CO2 + 2n NADP(+). PMID:16256699
  holo-[ACP] + acetyl-CoA = acetyl-[ACP] + CoA [RHEA:41788] PMID:16256699
  holo-[ACP] + malonyl-CoA = malonyl-[ACP] + CoA [RHEA:41792] PMID:16256699
  a (3R)-hydroxyacyl-[ACP] = a (2E)-enoyl-[ACP] + H2O [RHEA:13097] PMID:16256699
  a 2,3-saturated acyl-[ACP] + NAD(+) = a (2E)-enoyl-[ACP] + NADH + H(+) [RHEA:10240] PMID:16256699
  (9Z)-octadecenoyl-[ACP] + H2O = (9Z)-octadecenoate + holo-[ACP] + H(+) [RHEA:15057] PMID:16256699
  Function: Fatty acid synthase beta subunit; part of the gene cluster that mediates the biosynthesis of aflatoxins, a group of polyketide-derived furanocoumarins, and part of the most toxic and carcinogenic compounds among the known mycotoxins (PubMed:15006741, PubMed:15094053, PubMed:16256699, PubMed:8572694). The four major aflatoxins produced by A.parasiticus are aflatoxin B1 (AFB1), aflatoxin B2 (AFB2), aflatoxin G1 (AFG1) and aflatoxin G2 (AFG2) (PubMed:15006741). Within the aflatoxin pathway, the fungal fatty acid synthase aflA/aflB provides the hexanoyl starter unit to the acyl-carrier protein (ACP) domain of the norsolorinic acid synthase to allow the first step of the pathway (PubMed:15006741, PubMed:16256699, PubMed:8572694). The biosynthesis of aflatoxins begins with the norsolorinic acid synthase aflC that combines a hexanoyl starter unit produced by the fatty acid synthase aflA/aflB and 7 malonyl-CoA extender units to synthesize the precursor NOR. The second step is the conversion of NOR to averantin (AVN) and requires the norsolorinic acid ketoreductase aflD, which catalyzes the dehydration of norsolorinic acid to form (1'S)-averantin. The norsolorinic acid reductases aflE and aflF may also play a role in the conversion of NOR to AVN. The cytochrome P450 monooxygenase aflG then catalyzes the hydroxylation of AVN to 5'hydroxyaverantin (HAVN). The next step is performed by the 5'-hydroxyaverantin dehydrogenase aflH that transforms HAVN to 5'-oxoaverantin (OAVN) which is further converted to averufin (AVF) by aflK that plays a dual role in the pathway, as a 5'-oxoaverantin cyclase that mediates conversion of 5'-oxoaverantin, as well as a versicolorin B synthase in a later step in the pathway. The averufin oxidase aflI catalyzes the conversion of AVF to versiconal hemiacetal acetate (VHA). VHA is then the substrate for the versiconal hemiacetal acetate esterase aflJ to yield versiconal (VAL). Versicolorin B synthase aflK then converts VAL to versicolorin B (VERB) by closing the bisfuran ring of aflatoxin which is required for DNA-binding, thus giving to aflatoxin its activity as a mutagen. Then, the activity of the versicolorin B desaturase aflL leads to versicolorin A (VERA). A branch point starts from VERB since it can also be converted to dihydrodemethylsterigmatocystin (DMDHST), probably also by aflL, VERA being a precursor for aflatoxins B1 and G1, and DMDHST for aflatoxins B2 and G2. Next, the versicolorin reductase aflM and the cytochrome P450 monooxygenase aflN are involved in conversion of VERA to demethylsterigmatocystin (DMST). AflX and aflY seem also involved in this step, through probable aflX-mediated epoxide ring-opening step following versicolorin A oxidation and aflY-mediated Baeyer-Villiger oxidation required for the formation of the xanthone ring. The methyltransferase aflO then leads to the modification of DMST to sterigmatocystin (ST), and of DMDHST to dihydrosterigmatocystin (DHST). Both ST and DHST are then substrates of the O-methyltransferase aflP to yield O-methylsterigmatocystin (OMST) and dihydro-O-methylsterigmatocystin (DHOMST), respectively. Finally OMST is converted to aflatoxins B1 and G1, and DHOMST to aflatoxins B2 and G2, via the action of several enzymes including O-methylsterigmatocystin oxidoreductase aflQ, the cytochrome P450 monooxygenase aflU, but also the NADH-dependent flavin oxidoreductase nadA which is specifically required for the synthesis of AFG1 (PubMed:15006741).
  Evidence for the pathway: experimental (PMID:15006741, PMID:15094053, PMID:16256699)
Member: Norsolorinic acid synthase, gene aflC, UniProt Q12053, EC 2.3.1.221
  hexanoyl-[ACP] + 7 malonyl-CoA + 6 H(+) => noranthrone + holo-[ACP] + 7 CO2 + 7 CoA + 2 H2O [RHEA:35179] PMID:17086560, PMID:18403714
  Cofactors: pantetheine 4'-phosphate
  Function: Norsolorinic acid synthase; part of the gene cluster that mediates the biosynthesis of aflatoxins, a group of polyketide-derived furanocoumarins, and part of the most toxic and carcinogenic compounds among the known mycotoxins (PubMed:15006741, PubMed:15094053, PubMed:17086560, PubMed:18403714, PubMed:7565588, PubMed:7592391). The four major aflatoxins produced by A.parasiticus are aflatoxin B1 (AFB1), aflatoxin B2 (AFB2), aflatoxin G1 (AFG1) and aflatoxin G2 (AFG2) (PubMed:15006741). Within the aflatoxin pathway, the norsolorinic acid synthase aflC combines a hexanoyl starter unit provided to the acyl-carrier protein (ACP) domain by the fungal fatty acid synthase aflA/aflB, and 7 malonyl-CoA extender units to synthesize the precursor norsolorinic acid (NOR) (PubMed:17086560, PubMed:18403714). The biosynthesis of aflatoxins begins with the norsolorinic acid synthase aflC that combines a hexanoyl starter unit produced by the fatty acid synthase aflA/aflB and 7 malonyl-CoA extender units to synthesize the precursor NOR. The second step is the conversion of NOR to averantin (AVN) and requires the norsolorinic acid ketoreductase aflD, which catalyzes the dehydration of norsolorinic acid to form (1'S)-averantin. The norsolorinic acid reductases aflE and aflF may also play a role in the conversion of NOR to AVN. The cytochrome P450 monooxygenase aflG then catalyzes the hydroxylation of AVN to 5'hydroxyaverantin (HAVN). The next step is performed by the 5'-hydroxyaverantin dehydrogenase aflH that transforms HAVN to 5'-oxoaverantin (OAVN) which is further converted to averufin (AVF) by aflK that plays a dual role in the pathway, as a 5'-oxoaverantin cyclase that mediates conversion of 5'-oxoaverantin, as well as a versicolorin B synthase in a later step in the pathway. The averufin oxidase aflI catalyzes the conversion of AVF to versiconal hemiacetal acetate (VHA). VHA is then the substrate for the versiconal hemiacetal acetate esterase aflJ to yield versiconal (VAL). Versicolorin B synthase aflK then converts VAL to versicolorin B (VERB) by closing the bisfuran ring of aflatoxin which is required for DNA-binding, thus giving to aflatoxin its activity as a mutagen. Then, the activity of the versicolorin B desaturase aflL leads to versicolorin A (VERA). A branch point starts from VERB since it can also be converted to dihydrodemethylsterigmatocystin (DMDHST), probably also by aflL, VERA being a precursor for aflatoxins B1 and G1, and DMDHST for aflatoxins B2 and G2. Next, the versicolorin reductase aflM and the cytochrome P450 monooxygenase aflN are involved in conversion of VERA to demethylsterigmatocystin (DMST). AflX and aflY seem also involved in this step, through probable aflX-mediated epoxide ring-opening step following versicolorin A oxidation and aflY-mediated Baeyer-Villiger oxidation required for the formation of the xanthone ring. The methyltransferase aflO then leads to the modification of DMST to sterigmatocystin (ST), and of DMDHST to dihydrosterigmatocystin (DHST). Both ST and DHST are then substrates of the O-methyltransferase aflP to yield O-methylsterigmatocystin (OMST) and dihydro-O-methylsterigmatocystin (DHOMST), respectively. Finally OMST is converted to aflatoxins B1 and G1, and DHOMST to aflatoxins B2 and G2, via the action of several enzymes including O-methylsterigmatocystin oxidoreductase aflQ, the cytochrome P450 monooxygenase aflU, but also the NADH-dependent flavin oxidoreductase nadA which is specifically required for the synthesis of AFG1 (PubMed:15006741).
  Evidence for the pathway: experimental (PMID:15094053, PMID:15006741)
Member: Norsolorinic acid ketoreductase, gene aflD, UniProt Q00278, EC 1.1.1.349
  norsolorinic acid + NADPH + H(+) => (1'S)-averantin + NADP(+) [RHEA:35447] PMID:10584035
  Location: Cytoplasm, cytosol. Vacuole
  Function: Norsolorinic acid ketoreductase; part of the gene cluster that mediates the biosynthesis of aflatoxins, a group of polyketide-derived furanocoumarins, and part of the most toxic and carcinogenic compounds among the known mycotoxins (PubMed:15006741, PubMed:15094053, PubMed:7993094). The four major aflatoxins produced by A.parasiticus are aflatoxin B1 (AFB1), aflatoxin B2 (AFB2), aflatoxin G1 (AFG1) and aflatoxin G2 (AFG2) (PubMed:15006741). Within the aflatoxin pathway, the norsolorinic acid ketoreductase aflD performs the second step by catalyzing the dehydration of norsolorinic acid (NOR) to form (1'S)-averantin (AVN) (PubMed:10584035, PubMed:19217941). The biosynthesis of aflatoxins begins with the norsolorinic acid synthase aflC that combines a hexanoyl starter unit produced by the fatty acid synthase aflA/aflB and 7 malonyl-CoA extender units to synthesize the precursor NOR. The second step is the conversion of NOR to averantin and requires the norsolorinic acid ketoreductase aflD, which catalyzes the dehydration of norsolorinic acid to form (1'S)-averantin. The norsolorinic acid reductases aflE and aflF may also play a role in the conversion of NOR to AVN. The cytochrome P450 monooxygenase aflG then catalyzes the hydroxylation of AVN to 5'hydroxyaverantin (HAVN). The next step is performed by the 5'-hydroxyaverantin dehydrogenase aflH that transforms HAVN to 5'-oxoaverantin (OAVN) which is further converted to averufin (AVF) by aflK that plays a dual role in the pathway, as a 5'-oxoaverantin cyclase that mediates conversion of 5'-oxoaverantin, as well as a versicolorin B synthase in a later step in the pathway. The averufin oxidase aflI catalyzes the conversion of AVF to versiconal hemiacetal acetate (VHA). VHA is then the substrate for the versiconal hemiacetal acetate esterase aflJ to yield versiconal (VAL). Versicolorin B synthase aflK then converts VAL to versicolorin B (VERB) by closing the bisfuran ring of aflatoxin which is required for DNA-binding, thus giving to aflatoxin its activity as a mutagen. Then, the activity of the versicolorin B desaturase aflL leads to versicolorin A (VERA). A branch point starts from VERB since it can also be converted to dihydrodemethylsterigmatocystin (DMDHST), probably also by aflL, VERA being a precursor for aflatoxins B1 and G1, and DMDHST for aflatoxins B2 and G2. Next, the versicolorin reductase aflM and the cytochrome P450 monooxygenase aflN are involved in conversion of VERA to demethylsterigmatocystin (DMST). AflX and aflY seem also involved in this step, through probable aflX-mediated epoxide ring-opening step following versicolorin A oxidation and aflY-mediated Baeyer-Villiger oxidation required for the formation of the xanthone ring. The methyltransferase aflO then leads to the modification of DMST to sterigmatocystin (ST), and of DMDHST to dihydrosterigmatocystin (DHST). Both ST and DHST are then substrates of the O-methyltransferase aflP to yield O-methylsterigmatocystin (OMST) and dihydro-O-methylsterigmatocystin (DHOMST), respectively. Finally OMST is converted to aflatoxins B1 and G1, and DHOMST to aflatoxins B2 and G2, via the action of several enzymes including O-methylsterigmatocystin oxidoreductase aflQ, the cytochrome P450 monooxygenase aflU, but also the NADH-dependent flavin oxidoreductase nadA which is specifically required for the synthesis of AFG1 (PubMed:15006741).
  Evidence for the pathway: experimental (PMID:15094053, PMID:15006741)
Member: Norsolorinic acid reductase A, gene aflE, UniProt Q00258, EC 1.1.1.-
  Function: Norsolorinic acid reductase; part of the gene cluster that mediates the biosynthesis of aflatoxins, a group of polyketide-derived furanocoumarins, and part of the most toxic and carcinogenic compounds among the known mycotoxins (PubMed:15006741, PubMed:15094053, PubMed:8593042). The four major aflatoxins produced by A.parasiticus are aflatoxin B1 (AFB1), aflatoxin B2 (AFB2), aflatoxin G1 (AFG1) and aflatoxin G2 (AFG2) (PubMed:15006741). Within the aflatoxin pathway, the norsolorinic acid reductase aflE may play a role in the conversion of norsolorinic acid (NOR) to averantin (AVN) (PubMed:15006741, PubMed:8593042). The biosynthesis of aflatoxins begins with the norsolorinic acid synthase aflC that combines a hexanoyl starter unit produced by the fatty acid synthase aflA/aflB and 7 malonyl-CoA extender units to synthesize the precursor NOR. The second step is the conversion of NOR to averantin and requires the norsolorinic acid ketoreductase aflD, which catalyzes the dehydration of norsolorinic acid to form (1'S)-averantin. The norsolorinic acid reductases aflE and aflF may also play a role in the conversion of NOR to AVN. The cytochrome P450 monooxygenase aflG then catalyzes the hydroxylation of AVN to 5'hydroxyaverantin (HAVN). The next step is performed by the 5'-hydroxyaverantin dehydrogenase aflH that transforms HAVN to 5'-oxoaverantin (OAVN) which is further converted to averufin (AVF) by aflK that plays a dual role in the pathway, as a 5'-oxoaverantin cyclase that mediates conversion of 5'-oxoaverantin, as well as a versicolorin B synthase in a later step in the pathway. The averufin oxidase aflI catalyzes the conversion of AVF to versiconal hemiacetal acetate (VHA). VHA is then the substrate for the versiconal hemiacetal acetate esterase aflJ to yield versiconal (VAL). Versicolorin B synthase aflK then converts VAL to versicolorin B (VERB) by closing the bisfuran ring of aflatoxin which is required for DNA-binding, thus giving to aflatoxin its activity as a mutagen. Then, the activity of the versicolorin B desaturase aflL leads to versicolorin A (VERA). A branch point starts from VERB since it can also be converted to dihydrodemethylsterigmatocystin (DMDHST), probably also by aflL, VERA being a precursor for aflatoxins B1 and G1, and DMDHST for aflatoxins B2 and G2. Next, the versicolorin reductase aflM and the cytochrome P450 monooxygenase aflN are involved in conversion of VERA to demethylsterigmatocystin (DMST). AflX and aflY seem also involved in this step, through probable aflX-mediated epoxide ring-opening step following versicolorin A oxidation and aflY-mediated Baeyer-Villiger oxidation required for the formation of the xanthone ring. The methyltransferase aflO then leads to the modification of DMST to sterigmatocystin (ST), and of DMDHST to dihydrosterigmatocystin (DHST). Both ST and DHST are then substrates of the O-methyltransferase aflP to yield O-methylsterigmatocystin (OMST) and dihydro-O-methylsterigmatocystin (DHOMST), respectively. Finally OMST is converted to aflatoxins B1 and G1, and DHOMST to aflatoxins B2 and G2, via the action of several enzymes including O-methylsterigmatocystin oxidoreductase aflQ, the cytochrome P450 monooxygenase aflU, but also the NADH-dependent flavin oxidoreductase nadA which is specifically required for the synthesis of AFG1 (PubMed:15006741).
  Evidence for the pathway: experimental (PMID:8593042, PMID:15006741, PMID:15094053)
Member: Norsolorinic acid reductase B, gene aflF, UniProt Q6UEH5, EC 1.1.1.-
  Function: Norsolorinic acid reductase; part of the gene cluster that mediates the biosynthesis of aflatoxins, a group of polyketide-derived furanocoumarins, and part of the most toxic and carcinogenic compounds among the known mycotoxins (PubMed:15006741, PubMed:15094053). The four major aflatoxins produced by A.parasiticus are aflatoxin B1 (AFB1), aflatoxin B2 (AFB2), aflatoxin G1 (AFG1) and aflatoxin G2 (AFG2) (PubMed:15006741). Within the aflatoxin pathway, the norsolorinic acid reductase aflE may play a role in the conversion of norsolorinic acid (NOR) to averantin (AVN) (PubMed:15006741). The biosynthesis of aflatoxins begins with the norsolorinic acid synthase aflC that combines a hexanoyl starter unit produced by the fatty acid synthase aflA/aflB and 7 malonyl-CoA extender units to synthesize the precursor NOR. The second step is the conversion of NOR to averantin and requires the norsolorinic acid ketoreductase aflD, which catalyzes the dehydration of norsolorinic acid to form (1'S)-averantin. The norsolorinic acid reductases aflE and aflF may also play a role in the conversion of NOR to AVN. The cytochrome P450 monooxygenase aflG then catalyzes the hydroxylation of AVN to 5'hydroxyaverantin (HAVN). The next step is performed by the 5'-hydroxyaverantin dehydrogenase aflH that transforms HAVN to 5'-oxoaverantin (OAVN) which is further converted to averufin (AVF) by aflK that plays a dual role in the pathway, as a 5'-oxoaverantin cyclase that mediates conversion of 5'-oxoaverantin, as well as a versicolorin B synthase in a later step in the pathway. The averufin oxidase aflI catalyzes the conversion of AVF to versiconal hemiacetal acetate (VHA). VHA is then the substrate for the versiconal hemiacetal acetate esterase aflJ to yield versiconal (VAL). Versicolorin B synthase aflK then converts VAL to versicolorin B (VERB) by closing the bisfuran ring of aflatoxin which is required for DNA-binding, thus giving to aflatoxin its activity as a mutagen. Then, the activity of the versicolorin B desaturase aflL leads to versicolorin A (VERA). A branch point starts from VERB since it can also be converted to dihydrodemethylsterigmatocystin (DMDHST), probably also by aflL, VERA being a precursor for aflatoxins B1 and G1, and DMDHST for aflatoxins B2 and G2. Next, the versicolorin reductase aflM and the cytochrome P450 monooxygenase aflN are involved in conversion of VERA to demethylsterigmatocystin (DMST). AflX and aflY seem also involved in this step, through probable aflX-mediated epoxide ring-opening step following versicolorin A oxidation and aflY-mediated Baeyer-Villiger oxidation required for the formation of the xanthone ring. The methyltransferase aflO then leads to the modification of DMST to sterigmatocystin (ST), and of DMDHST to dihydrosterigmatocystin (DHST). Both ST and DHST are then substrates of the O-methyltransferase aflP to yield O-methylsterigmatocystin (OMST) and dihydro-O-methylsterigmatocystin (DHOMST), respectively. Finally OMST is converted to aflatoxins B1 and G1, and DHOMST to aflatoxins B2 and G2, via the action of several enzymes including O-methylsterigmatocystin oxidoreductase aflQ, the cytochrome P450 monooxygenase aflU, but also the NADH-dependent flavin oxidoreductase nadA which is specifically required for the synthesis of AFG1 (PubMed:15006741).
  Evidence for the pathway: curator inference (PMID:15094053)
Member: Averantin hydroxylase, gene aflG, UniProt Q12732, EC 1.14.14.116
  (1'S)-averantin + reduced [NADPH--hemoprotein reductase] + O2 = (1'S,5'R)-5'-hydroxyaverantin + oxidized [NADPH--hemoprotein reductase] + H2O [RHEA:35575] PMID:8368836
  (1'S)-averantin + reduced [NADPH--hemoprotein reductase] + O2 = (1'S,5'S)-5'-hydroxyaverantin + oxidized [NADPH--hemoprotein reductase] + H2O + H(+) [RHEA:35571] PMID:8368836
  Cofactors: heme
  Location: Membrane; Single-pass membrane protein
  Function: Averantin hydroxylase; part of the gene cluster that mediates the biosynthesis of aflatoxins, a group of polyketide-derived furanocoumarins, and part of the most toxic and carcinogenic compounds among the known mycotoxins (PubMed:15006741, PubMed:15094053, PubMed:8368836, PubMed:9097431). The four major aflatoxins produced by A.parasiticus are aflatoxin B1 (AFB1), aflatoxin B2 (AFB2), aflatoxin G1 (AFG1) and aflatoxin G2 (AFG2) (PubMed:15006741). Within the aflatoxin pathway, the cytochrome P450 monooxygenase aflG catalyzes the hydroxylation of AVN to 5'hydroxyaverantin (HAVN) (PubMed:8368836). The biosynthesis of aflatoxins begins with the norsolorinic acid synthase aflC that combines a hexanoyl starter unit produced by the fatty acid synthase aflA/aflB and 7 malonyl-CoA extender units to synthesize the precursor NOR. The second step is the conversion of NOR to averantin and requires the norsolorinic acid ketoreductase aflD, which catalyzes the dehydration of norsolorinic acid to form (1'S)-averantin. The norsolorinic acid reductases aflE and aflF may also play a role in the conversion of NOR to AVN. The cytochrome P450 monooxygenase aflG then catalyzes the hydroxylation of AVN to 5'hydroxyaverantin (HAVN). The next step is performed by the 5'-hydroxyaverantin dehydrogenase aflH that transforms HAVN to 5'-oxoaverantin (OAVN) which is further converted to averufin (AVF) by aflK that plays a dual role in the pathway, as a 5'-oxoaverantin cyclase that mediates conversion of 5'-oxoaverantin, as well as a versicolorin B synthase in a later step in the pathway. The averufin oxidase aflI catalyzes the conversion of AVF to versiconal hemiacetal acetate (VHA). VHA is then the substrate for the versiconal hemiacetal acetate esterase aflJ to yield versiconal (VAL). Versicolorin B synthase aflK then converts VAL to versicolorin B (VERB) by closing the bisfuran ring of aflatoxin which is required for DNA-binding, thus giving to aflatoxin its activity as a mutagen. Then, the activity of the versicolorin B desaturase aflL leads to versicolorin A (VERA). A branch point starts from VERB since it can also be converted to dihydrodemethylsterigmatocystin (DMDHST), probably also by aflL, VERA being a precursor for aflatoxins B1 and G1, and DMDHST for aflatoxins B2 and G2. Next, the versicolorin reductase aflM and the cytochrome P450 monooxygenase aflN are involved in conversion of VERA to demethylsterigmatocystin (DMST). AflX and aflY seem also involved in this step, through probable aflX-mediated epoxide ring-opening step following versicolorin A oxidation and aflY-mediated Baeyer-Villiger oxidation required for the formation of the xanthone ring. The methyltransferase aflO then leads to the modification of DMST to sterigmatocystin (ST), and of DMDHST to dihydrosterigmatocystin (DHST). Both ST and DHST are then substrates of the O-methyltransferase aflP to yield O-methylsterigmatocystin (OMST) and dihydro-O-methylsterigmatocystin (DHOMST), respectively. Finally OMST is converted to aflatoxins B1 and G1, and DHOMST to aflatoxins B2 and G2, via the action of several enzymes including O-methylsterigmatocystin oxidoreductase aflQ, the cytochrome P450 monooxygenase aflU, but also the NADH-dependent flavin oxidoreductase nadA which is specifically required for the synthesis of AFG1 (PubMed:15006741).
  Evidence for the pathway: experimental (PMID:15094053)
Member: 5'-hydroxyaverantin dehydrogenase, gene aflH, UniProt P87017, EC 1.1.1.352
  (1'S,5'S)-5'-hydroxyaverantin + NAD(+) => (S)-5'-oxoaverantin + NADH + H(+) [RHEA:35475] PMID:14602595
  (1'S,5'R)-5'-hydroxyaverantin + NAD(+) => (S)-5'-oxoaverantin + NADH + 2 H(+) [RHEA:35479] PMID:14602595
  Location: Cytoplasm, cytosol
  Evidence for the pathway: experimental (PMID:15094053)
Member: Averufin oxidase A, gene aflI, UniProt Q12437, EC 1.-.-.-
  Location: Membrane; Single-pass membrane protein
  Function: Averufin oxidase; part of the gene cluster that mediates the biosynthesis of aflatoxins, a group of polyketide-derived furanocoumarins, and part of the most toxic and carcinogenic compounds among the known mycotoxins (PubMed:10806361, PubMed:15006741, PubMed:7793957). The four major aflatoxins produced by A.parasiticus are aflatoxin B1 (AFB1), aflatoxin B2 (AFB2), aflatoxin G1 (AFG1) and aflatoxin G2 (AFG2) (PubMed:15006741). Within the aflatoxin pathway, the averufin oxidase aflI catalyzes the conversion of averufin (AVF) to versiconal hemiacetal acetate (VHA) (PubMed:10806361, PubMed:15006741, PubMed:7793957). The biosynthesis of aflatoxins begins with the norsolorinic acid synthase aflC that combines a hexanoyl starter unit produced by the fatty acid synthase aflA/aflB and 7 malonyl-CoA extender units to synthesize the precursor NOR. The second step is the conversion of NOR to averantin and requires the norsolorinic acid ketoreductase aflD, which catalyzes the dehydration of norsolorinic acid to form (1'S)-averantin. The norsolorinic acid reductases aflE and aflF may also play a role in the conversion of NOR to AVN. The cytochrome P450 monooxygenase aflG then catalyzes the hydroxylation of AVN to 5'hydroxyaverantin (HAVN). The next step is performed by the 5'-hydroxyaverantin dehydrogenase aflH that transforms HAVN to 5'-oxoaverantin (OAVN) which is further converted to averufin (AVF) by aflK that plays a dual role in the pathway, as a 5'-oxoaverantin cyclase that mediates conversion of 5'-oxoaverantin, as well as a versicolorin B synthase in a later step in the pathway. The averufin oxidase aflI catalyzes the conversion of AVF to versiconal hemiacetal acetate (VHA). VHA is then the substrate for the versiconal hemiacetal acetate esterase aflJ to yield versiconal (VAL). Versicolorin B synthase aflK then converts VAL to versicolorin B (VERB) by closing the bisfuran ring of aflatoxin which is required for DNA-binding, thus giving to aflatoxin its activity as a mutagen. Then, the activity of the versicolorin B desaturase aflL leads to versicolorin A (VERA). A branch point starts from VERB since it can also be converted to dihydrodemethylsterigmatocystin (DMDHST), probably also by aflL, VERA being a precursor for aflatoxins B1 and G1, and DMDHST for aflatoxins B2 and G2. Next, the versicolorin reductase aflM and the cytochrome P450 monooxygenase aflN are involved in conversion of VERA to demethylsterigmatocystin (DMST). AflX and aflY seem also involved in this step, through probable aflX-mediated epoxide ring-opening step following versicolorin A oxidation and aflY-mediated Baeyer-Villiger oxidation required for the formation of the xanthone ring. The methyltransferase aflO then leads to the modification of DMST to sterigmatocystin (ST), and of DMDHST to dihydrosterigmatocystin (DHST). Both ST and DHST are then substrates of the O-methyltransferase aflP to yield O-methylsterigmatocystin (OMST) and dihydro-O-methylsterigmatocystin (DHOMST), respectively. Finally OMST is converted to aflatoxins B1 and G1, and DHOMST to aflatoxins B2 and G2, via the action of several enzymes including O-methylsterigmatocystin oxidoreductase aflQ, the cytochrome P450 monooxygenase aflU, but also the NADH-dependent flavin oxidoreductase nadA which is specifically required for the synthesis of AFG1 (PubMed:15006741).
  Evidence for the pathway: curator inference (PMID:15006741, PMID:7793957)
Member: Versiconal hemiacetal acetate esterase, gene aflJ, UniProt Q6UEG5, EC 3.1.1.94
  (2S,3S)-versiconal hemiacetal acetate + H2O => (2S-3S)-versiconal hemiacetal + acetate + H(+) [RHEA:35715] PMID:15184162
  (3S)-versiconol acetate + H2O => (S)-versiconol + acetate + H(+) [RHEA:35719] PMID:15184162
  Function: Versiconal hemiacetal acetate esterase; part of the gene cluster that mediates the biosynthesis of aflatoxins, a group of polyketide-derived furanocoumarins, and part of the most toxic and carcinogenic compounds among the known mycotoxins (PubMed:15006741, PubMed:15094053, PubMed:15184162). The four major aflatoxins produced by A.parasiticus are aflatoxin B1 (AFB1), aflatoxin B2 (AFB2), aflatoxin G1 (AFG1) and aflatoxin G2 (AFG2) (PubMed:15006741). Within the aflatoxin pathway, the versiconal hemiacetal acetate esterase aflJ converts versiconal hemiacetal acetate (VHA) into versiconal (VAL) (PubMed:15006741, PubMed:15184162). The biosynthesis of aflatoxins begins with the norsolorinic acid synthase aflC that combines a hexanoyl starter unit produced by the fatty acid synthase aflA/aflB and 7 malonyl-CoA extender units to synthesize the precursor NOR. The second step is the conversion of NOR to averantin and requires the norsolorinic acid ketoreductase aflD, which catalyzes the dehydration of norsolorinic acid to form (1'S)-averantin. The norsolorinic acid reductases aflE and aflF may also play a role in the conversion of NOR to AVN. The cytochrome P450 monooxygenase aflG then catalyzes the hydroxylation of AVN to 5'hydroxyaverantin (HAVN). The next step is performed by the 5'-hydroxyaverantin dehydrogenase aflH that transforms HAVN to 5'-oxoaverantin (OAVN) which is further converted to averufin (AVF) by aflK that plays a dual role in the pathway, as a 5'-oxoaverantin cyclase that mediates conversion of 5'-oxoaverantin, as well as a versicolorin B synthase in a later step in the pathway. The averufin oxidase aflI catalyzes the conversion of AVF to versiconal hemiacetal acetate (VHA). VHA is then the substrate for the versiconal hemiacetal acetate esterase aflJ to yield versiconal (VAL). Versicolorin B synthase aflK then converts VAL to versicolorin B (VERB) by closing the bisfuran ring of aflatoxin which is required for DNA-binding, thus giving to aflatoxin its activity as a mutagen. Then, the activity of the versicolorin B desaturase aflL leads to versicolorin A (VERA). A branch point starts from VERB since it can also be converted to dihydrodemethylsterigmatocystin (DMDHST), probably also by aflL, VERA being a precursor for aflatoxins B1 and G1, and DMDHST for aflatoxins B2 and G2. Next, the versicolorin reductase aflM and the cytochrome P450 monooxygenase aflN are involved in conversion of VERA to demethylsterigmatocystin (DMST). AflX and aflY seem also involved in this step, through probable aflX-mediated epoxide ring-opening step following versicolorin A oxidation and aflY-mediated Baeyer-Villiger oxidation required for the formation of the xanthone ring. The methyltransferase aflO then leads to the modification of DMST to sterigmatocystin (ST), and of DMDHST to dihydrosterigmatocystin (DHST). Both ST and DHST are then substrates of the O-methyltransferase aflP to yield O-methylsterigmatocystin (OMST) and dihydro-O-methylsterigmatocystin (DHOMST), respectively. Finally OMST is converted to aflatoxins B1 and G1, and DHOMST to aflatoxins B2 and G2, via the action of several enzymes including O-methylsterigmatocystin oxidoreductase aflQ, the cytochrome P450 monooxygenase aflU, but also the NADH-dependent flavin oxidoreductase nadA which is specifically required for the synthesis of AFG1 (PubMed:15006741).
  Evidence for the pathway: experimental (PMID:15094053)

Pathway: aflatoxin biosynthesis (mycotoxin biosynthesis) in Aspergillus parasiticus (strain ATCC 56775 / NRRL 5862 / SRRC 143 / SU-1). (part 1 of 2)
